DNA polymerase theta (gene POLQ, UniProt O75417, HMDBP09384, locus 3q13.33); also called DNA polymerase eta

Organism: Homo sapiens
Type: enzyme
EC: 5.6.2.4, 2.7.7.7, 2.7.7.49
Location: Cytoplasmic
General function: Involved in DNA binding
Specific function: Has a DNA polymerase activity on nicked double-stranded DNA and on a singly primed DNA template. The enzyme activity is resistant to aphidicolin, and inhibited by dideoxynucleotides. Exhibites a single-stranded DNA-dependent ATPase activity. Could be involved in the repair of interstrand cross-links.
Domains: DNA_pol_A (PF00476), Helicase_C; (PF00271), DEAD; (PF00270)

Reactions
Deoxynucleoside triphosphate + DNA(n) = Pyrophosphate + DNA(n + 1) (experimental data)

Associated metabolites
Pyrophosphate; dCTP; Thymidine 5'-triphosphate; dGTP; Deoxyadenosine triphosphate; Phosphate

Gene Ontology
Biological process: DNA replication; DNA repair
Cellular component: nucleoplasm
Function: nucleotidyltransferase activity; catalytic activity; nucleoside-triphosphatase activity; dna polymerase activity; dna-directed dna polymerase activity; atp-dependent helicase activity; atpase activity; atpase activity, coupled; helicase activity; nucleoside binding; purine nucleoside binding; adenyl nucleotide binding; adenyl ribonucleotide binding; atp binding; transferase activity, transferring phosphorus-containing groups; nucleic acid binding; dna binding; hydrolase activity, acting on acid anhydrides; transferase activity; hydrolase activity, acting on acid anhydrides, in phosphorus-containing anhydrides; pyrophosphatase activity; binding; hydrolase activity
Molecular function: single-stranded DNA-dependent ATPase activity; ATP binding; ATP-dependent helicase activity; damaged DNA binding; DNA-directed DNA polymerase activity
Process: metabolic process; macromolecule metabolic process; cellular macromolecule metabolic process; dna metabolic process; dna replication

References
PMID 14576298